Shown are the edges whose scores exceeded the threshold ; edges are labelled with their scores
Partially non-homogeneous dynamic Bayesian networks based on Bayesian regression models with partitioned design matrices. Mahdi Shafiee Kamalabad, et al. Bioinformatics. 2019 Jun;35(12):2108-2117. PMC6581439, Fig. 6

Shown are the edges whose scores exceeded the threshold ; edges are labelled with their scores. Edges with scores higher than are in bold. (a) Inferred circadian clock network in Arabidopsis thaliana. (b) Inferred topology of the mTORC1 signalling pathway

Automatic matches of the figure's words to Homo sapiens gene names (unchecked): ELF3, PRR9, PRR5, PRR3, CCA1, ELF4
